Regulator: IME1
Species: Saccharomyces cerevisiae S288C
Database: Saccharomyces Genome Database
Regulator gene: YJR094C, transcription factor IME1

Activated targets (1):
- NDT80 (YHR124W), transcription factor NDT80: Northern assay, sporulation
